MNXR160270: Phosphatidate phosphatase(14:0/18:3(9Z,12Z,15Z))

Reaction: 1,2-Diacyl-sn-glycerol(14:0/18:3(9Z,12Z,15Z)) (MNXM1091505) + phosphate (MNXM9) = 1-tetradecanoyl-2-9,12,15-octadecatrienoyl-sn-glycerol-3-phosphate (MNXM1093519) + H2O (WATER)
Not balanced or not checked.
Compounds:
- 1,2-Diacyl-sn-glycerol(14:0/18:3(9Z,12Z,15Z)) (MNXM1091505; biggM:12dgr140183n3)
- phosphate (MNXM9; chebi:43474), HO4P, charge -2, SMILES [H]OP(=O)([O-])[O-]
- 1-tetradecanoyl-2-9,12,15-octadecatrienoyl-sn-glycerol-3-phosphate (MNXM1093519; biggM:pa140183n3)
- H2O (WATER; mnx:WATER), H2O, charge 0, SMILES [H]O[H]

The same reaction in each source database:
- BiGG PAPA_MYRS_ALNA_c (Phosphatidate phosphatase(14:0/18:3(9Z,12Z,15Z))): Phosphate + 1,2-Diacyl-sn-glycerol(14:0/18:3(9Z,12Z,15Z)) = H2O H2O + 1-tetradecanoyl-2-9,12,15-octadecatrienoyl-sn-glycerol-3-phosphate
